A drug

Properties:
  Formula: C23H27FN4O3
  Exact mass: 426.2067
  Mol weight: 426.48

Efficacy:
  Antipsychotic, Serotonin receptor antagonist, Dopamine D2 receptor antagonist

Diseases:
  Schizophrenia

Targets:
  HTR2A
  DRD2

Pathways of the targets:
  Neuroactive ligand-receptor interaction (hsa04080)
  Serotonergic synapse (hsa04726)
  Dopaminergic synapse (hsa04728)

Class:
  Neuropsychiatric agent
  DG01478  Dopamine antagonist
  DG01474  Dopamine D2-receptor antagonist
  DG03005  Serotonin-dopamine antagonist (SDA)
  DG03200  Antipsychotic agent
  DG03064  Atypical antipsychotic

Name of this drug: Paliperidone (JAN/USP/INN)
KEGG drug D05339
Also called: Invega (TN)

Classification:
  Anatomical Therapeutic Chemical (ATC) classification > N NERVOUS SYSTEM > N05 PSYCHOLEPTICS > N05A ANTIPSYCHOTICS > N05AX Other antipsychotics > N05AX13 Paliperidone
  USP drug classification > Antipsychotics > 2nd Generation/Atypical > Paliperidone
  Therapeutic category of drugs in Japan > 1  Agents affecting nervous system and sensory organs > 11  Agents affecting central nervous system > 117  Psychotropics > 1179  Others
  Drug groups > Neuropsychiatric agent > DG01478  Dopamine antagonist > DG01474  Dopamine D2-receptor antagonist > DG00907  Paliperidone
  Drug groups > Neuropsychiatric agent > DG03005  Serotonin-dopamine antagonist (SDA) > DG00907  Paliperidone
  Drug groups > Neuropsychiatric agent > DG03200  Antipsychotic agent > DG03064  Atypical antipsychotic > DG00907  Paliperidone
  Target-based classification of drugs > G Protein-coupled receptors > Rhodopsin family > Dopamine > DRD2
  Target-based classification of drugs > G Protein-coupled receptors > Rhodopsin family > Serotonin > HTR2A
  New drug approvals in the USA [br08319.html] > New molecular entities and new therapeutic biological products
  New drug approvals in Europe [br08329.html] > European public assessment reports (EPAR) authorised medicine
  New drug approvals in Japan [br08318.html] > Drugs with new active ingredients
  New drug approvals in the USA, Europe and Japan [br08328.html] > Approval dates by FDA, EMA and PMDA
  Prodrugs [br08324.html]

Comment:
  Serotonin-dopamine antagonists (SDA)
  Risperidone derivative
  Treatment of schizophrenia
  Same as: C21516
  Therapeutic category: 1179
  ATC code: N05AX13
  Chemical structure group: DG00907
  Product (DG00907): D05339<JP/US> D05340<JP/US>

Cross-references:
  CAS: 144598-75-4
  PubChem: 47207025
  LigandBox: D05339
  NIKKAJI: J508.304D
